Automatic matches of the figure's words to Homo sapiens gene names (unchecked): 100187907, VCAM1, ICAM1, CD47, SIRPA, CXCL1

Caption: Neutrophils interact with CTCs through both direct and indirect mechanisms. Direct interactions occur when CTCs express ligands such as ICAM-1/VCAM-1, CD47, MMP-9 and CD44v, which bind to neutrophil surface receptors, including integrins, SIRPα, NGAL, and selectins. Additionally, direct interactions can involve the formation of microtentacles (McTNs) between neutrophils and CTCs, leading to the formation of clusters. Indirect interactions are mediated by CTC-secreted cytokines, such as granulocyte colony-stimulating factor (G-CSF), interleukin-6 (IL-6), CXCL1, interleukin-8 (IL-8), tumor necrosis factor-alpha (TNF-α), interleukin-1 beta (IL-1β), and apolipoprotein E (APOE), which regulate the phenotype and activation state of neutrophils to exert protumorigenic effects. Notably, neutrophils themselves secrete various cytokines, including IL-8, G-CSF, TNF-α, TGF-β, IL-6, EGF, HGF, PDGF, IL-1β, VEGF, IL-1RA, and IL-10, which modulate the behavior of CTCs and the tumor microenvironment. Furthermore, neutrophils release diverse proteases, such as neutrophil elastase (NE), cathepsin G (CG), proteinase 3 (PR3), matrix metalloproteinases (MMPs), and arginase 1 (Arg 1), which degrade the extracellular matrix (ECM) and regulate the activity of growth factors, cytokines, and chemokines, facilitating CTCs invasion and extravasation. Additionally, neutrophils can form NETs to indirectly capture CTCs. NETs mask surface antigens on CTCs, protecting them from natural killer (NK) cell-mediated cytotoxicity and macrophage phagocytosis. NETs also activate the TGF-β signaling pathway to induce epithelial‒mesenchymal transition (EMT) in CTCs and release proteases or reactive oxygen species (ROS) to degrade the ECM and increase vascular permeability, thereby promoting CTCs dissemination. Created in BioRender. Su, Y. (2025) https://BioRender.com/h54e244 (accessed on 23 March 2025)
Paper: Targeting circulating tumor cell‒neutrophil interactions: nanoengineered strategies for inhibiting cancer metastasis. Yong Su, et al. J Nanobiotechnology. 2025;23(NA). PMC12175327, F1
Pathway figure: Neutrophils interact with CTCs through both direct and indirect mechanisms
